MNXR104839: L-threonine/L-glutamine Na-dependent exchange (Thr-L in)

Reaction: L-threonine [side 1] + Na(+) [side 1] + L-glutamine [side 2] = L-threonine [side 2] + Na(+) [side 2] + L-glutamine [side 1]
Mass and charge balanced. Transport between compartments.
Compounds:
- L-threonine (MNXM142; chebi:57926), C4H9NO3, charge 0, SMILES C[C@@H](O)[C@H]([NH3+])C(=O)[O-]
- Na(+) (MNXM27; chebi:29101), Na, charge 1, SMILES [Na+]
- L-glutamine (MNXM37; chebi:58359), C5H10N2O3, charge 0, SMILES NC(=O)CC[C@H]([NH3+])C(=O)[O-]

The same reaction in each source database:
- BiGG THRGLNNaEx (L-threonine/L-glutamine Na-dependent exchange (Thr-L in)): Sodium [cytosol] + L-Threonine [cytosol] + L-Glutamine [extracellular] = L-Glutamine [cytosol] + Sodium [extracellular] + L-Threonine [extracellular]
- Rhea 70879: L-threonine(out) + L-glutamine(in) + Na(+)(out) = L-threonine(in) + L-glutamine(out) + Na(+)(in)
- VMH THRGLNNaEx: Sodium [extracellular] + L-glutamine [cytosol] + L-threonine [extracellular] => Sodium [cytosol] + L-glutamine [extracellular] + L-threonine [cytosol]
